L-leucine degradation in Mycobacterium bovis (strain ATCC BAA-935 / AF2122/97)

Class: Amino-acid degradation

Member: Biotin-dependent 3-methylcrotonyl-coenzyme A carboxylase alpha1 subunit, gene accA1 (BQ2027_MB2529C), UniProt P0A509, EC 6.3.4.14
  N(6)-biotinyl-L-lysyl-[protein] + hydrogencarbonate + ATP => N(6)-carboxybiotinyl-L-lysyl-[protein] + ADP + phosphate + H(+) [RHEA:13501]
  Cofactors: Mg(2+), Mn(2+), biotin
  Function: Component of a biotin-dependent acyl-CoA carboxylase complex. This subunit catalyzes the ATP-dependent carboxylation of the biotin carried by the biotin carboxyl carrier (BCC) domain, resulting in the formation of carboxyl biotin. When associated with the beta1 subunit AccD1, is involved in branched amino-acid catabolism with methylcrotonyl coenzyme A as the substrate.
  Evidence for the pathway: by similarity
